Uba7 (MGI:MGI:1349462)
Organism: Mus musculus
Type: Gene Ontology causal activity model

Annotated activities:
- Uba7 has ISG15 activating enzyme activity [direct assay: PMID 16139798]
- Uba7 acts causally upstream of or within ISG15-protein conjugation [mutant phenotype: PMID 16382139]
- Uba7 acts causally upstream of or within modification-dependent protein catabolic process [direct assay: PMID 15485925]